Pathway figure: The proposed mechanism for AAV9-shMyh9 against I/R-induced neuronal injury
Paper: PMC6954088
Text mining of the figure suggests these Homo sapiens genes: MICE, ROCK1, BAX
